schizandrer A
Homo sapiens, Comparative Toxicogenomics Database, MeSH C034557

Schizandrer A results in increased activity of protein:
- NR1I2 (PMID 21524698)

Interactions in context:
- [schizandrer A results in increased activity of NR1I2 protein] which results in increased expression of CYP3A4 mRNA (PMID 21524698)
